Extracellular exchange in Escherichia coli S88
Subsystem of iECS88_1305, a genome-scale metabolic model of Escherichia coli S88. It holds 384 reactions.

Boundary reactions, extracellular space, leaves the system: O-Acetyl-L-serine; N-Acetylneuraminate; 4-Amino-4-deoxy-L-arabinose modified core oligosaccharide lipid A; Adenosine; Adenosylcobalamin; Adenine; Silver; Agmatine; 2-Oxoglutarate; Ferric 2,3-dihydroxybenzoylserine; Beta-Alanine; D-Alanine; L-Alanine; D-Alanyl-D-alanine; D-Allose; Allantoin; (R)-Propane-1,2-diol; (S)-Propane-1,2-diol; AMP; 1,4-alpha-D-glucan; 1,5-Diaminopentane; N-Acetyl-D-glucosamine(anhydrous)N-Acetylmuramic acid; Fe(III)hydroxamate; L-Arabinose; Arbutin; Aerobactin minus Fe3; Aerobactin; L-Arginine; L-Ascorbate; L-Asparagine; Arsenite; L-Aspartate; Biotin; 2',3'-Cyclic AMP; 2',3'-Cyclic CMP; 2',3'-Cyclic GMP; 2',3'-Cyclic UMP; 2,3-diaminopropionate; Meso-2,6-Diaminoheptanedioate; 2-Dehydro-3-deoxy-D-gluconate; 3,4-Dihydroxyphenylacetaldehyde; 3 AMP; 3 CMP; Guanosine 3 phosphate; 3-hydroxycinnamic acid; 3-Hydroxypropanoate; Butyrate (n-C4:0); Butanesulfonate; Cobinamide; 3-(3-hydroxy-phenyl)propionate; 3 UMP; Fe(III)hydoxamate, unloaded; 4-Aminobutanoate; 4-Hydroxyphenylacetaldehyde; Cadmium; Cys Gly; Choline; 5-Dehydro-D-gluconate; 5-Methylthio-D-ribose; Ferrichrome; L-alanine-D-glutamate; L-alanine-D-glutamate-meso-2,6-diaminoheptanedioate; L-alanine-D-glutamate-meso-2,6-diaminoheptanedioate-D-alanine; L-alanine-L-glutamate; Acetate; Acetoacetate; N,N'-diacetylchitobiose; Citrate; Chloramphenicol; CMP; Acetaldehyde; N-Acetyl-D-galactosamine; N-Acetyl-D-galactosamine 1-phosphate; Core oligosaccharide lipid A; Core oligosaccharide lipid A diphosphate; N-Acetyl-D-glucosamine; Ferrichrome minus Fe(III); N-Acetyl-D-glucosamine 1-phosphate; N-Acetyl-D-mannosamine; N-Acetylmuramate; Coprogen; Coprogen unloaded (no Fe(III)); L-Carnitine; Fe-enterobactin; D-Carnitine; Generic ferrioxamine-Fe-III; Cytosine; Cu+; L-Leucine; KDO(2)-lipid (A); Ferroxamine minus Fe(3); Cold adapted KDO(2)-lipid (A); Lipoate; L-Lysine; Hydrogen cyanide; Cyanate; D-Cysteine; L-Cysteine; Cytidine; Deoxyadenosine; L-Lyxose; D-Malate; L-Malate; Maltose; DAMP; Decanoate (n-C10:0); Maltohexaose; Formate; Maltopentaose; Maltotriose; DCMP; Deoxycytidine; Maltotetraose; Dodecanoate (n-C12:0); D-Mannose; D-Fructose; D-Mannose 6-phosphate; DGMP; Deoxyguanosine; Dihydroxyacetone; 2(alpha-D-Mannosyl)-D-glycerate; Fructoselysine; Melibiose; DIMP C10H12N4O7P; Deoxyinosine; Dimethyl sulfide; Methanol; D-Fructuronate; D-Methionine; L-Methionine; Dimethyl sulfoxide; Dopamine; Doxorubicin; DTMP; DUMP; Deoxyuridine; L-methionine-R-sulfoxide; L-Methionine Sulfoxide; Minocycline; Myo-Inositol hexakisphosphate; (enterobacterial common antigen)x4 core oligosaccharide lipid A; S-Methyl-L-methionine; Phosphoethanolamine KDO(2)-lipid (A); L-Fucose; Enterochelin; D-Mannitol; Methanesulfonate; Ethanolamine; Ethanesulfonate; Fumarate.

Boundary reactions, extracellular space, leaves the system: Ethanol; D-Fructose 6-phosphate; Nitrous oxide; Nicotinate; Formaldehyde; Fusidic acid; NMN; D-Glucose 1-phosphate; Fe(III)dicitrate; Nitric oxide; Nitrite; Sn-Glycero-3-phosphocholine; Nitrate; Novobiocin; (O16 antigen)x4 core oligosaccharide lipid A; Spermidine; Succinate; Superoxide anion; Sucrose; Octadecanoate (n-C18:0); Sn-Glycero-3-phosphoethanolamine; Octadecenoate (n-C18:1); Sulfoacetate; D-tartrate; L-tartrate; Octanoate (n-C8:0); Glycerophosphoglycerol; Ornithine; Taurine; Thiocyanate; Orotate; Thiamin; Sn-Glycero-3-phospho-1-inositol; L-Threonine; L-Threonine O-3-phosphate; Phenylacetaldehyde; Phenethylamine; L-Phenylalanine; Thymine; Thymidine; Protoheme; Glycerophosphoserine; Trimethylamine; Trimethylamine N-oxide; D-Glucose 6-phosphate; Trehalose; L-Tryptophan; (R)-Pantothenate; Propionate (n-C3:0); Propanal; Phenylpropanoate; Thiosulfate; Tetradecanoate (n-C14:0); Tetradecenoate (n-C14:1); Tetracycline; Phosphonate; L-Proline; D-Galactose; L-Prolinylglycine; Tyramine; L-Tyrosine; Psicoselysine; Beta D-Galactose; O-Phospho-L-serine; Phosphotyrosine; Alpha-D-Galactose 1-phosphate; UDP-N-acetyl-D-glucosamine; UDP-N-acetyl-D-galactosamine; UDPglucose; Putrescine; Pyridoxamine; Pyridoxal; Pyridoxine; UDPgalactose; UDP-D-glucuronate; Pyruvate; Quinate; D-Galactarate; Alpha-D-Ribose 5-phosphate; UMP; Uracil; Urea; Rifampin; D-Galactonate; D-Ribose; L-Rhamnose; D-Sorbitol; Uridine; L-Valine; Xanthine; Xanthosine 5'-phosphate; Xanthosine; D-Serine; L-Serine; D-Xylose; Shikimate; L-Galactonate; L-Xylulose; Sulfur dioxide; Galactitol; Sulfite; D-Galacturonate; D-Glucosamine; D-Glucosamine 6-phosphate; Gamma-butyrobetaine; GDP; D-Gluconate; D-Glucarate; D-Glucuronate; D-Glucuronate 1-phosphate; L-Glutamine; L-Glutamate; Glycine; D-Glyceraldehyde; Glycine betaine; Glycerol; (R)-Glycerate; Glycerol 2-phosphate; Glycerol 3-phosphate; Glycolate; GMP; Guanosine; Oxidized glutathione; Reduced glutathione; GTP; Guanine; Hydrogen; Hydrogen peroxide; Hydrogen sulfide; Hepta-acylated core oligosaccharide lipid A (E. coli); Hepta-acylated KDO(2)-lipid (A); Hexadecanoate (n-C16:0); Hexadecenoate (n-C16:1); Mercury charged 2; L-Histidine; L-Homoserine; Hexanoate (n-C6:0); Hypoxanthine; L-Idonate; L-Isoleucine; IMP; Indole; Myo-Inositol; Inosine; Isethionic acid; KDO(2)-lipid IV(A); D-Lactate; L-Lactate; Lactose; Isocitrate.

Boundary reactions, extracellular space, leaves the system: D-Arabitol; 4-Aminobenzoate; Cis-Aconitate; Ferrioxamine-B; Tricarballylate; Trithionate; 4-Hydroxy-L-threonine; Ferrioxamine-E-fe; Ferrioxamine-E; Phosphoenolpyruvate; 2-3-dihydroxybenzoylserine trimer; Tetrathionate; Salmochelin-S4; D-Tagatose; Oxaloacetate; 4-Hydroxyphenylacetate; Salmochelin-S2-Fe-III; L Cystine; 2-3-dihydroxybenzoylserine trimer-Fe-III; O-antigen-x20-core-oligosaccharide-lipid-A; Deoxyribose; Residual-atoms-of-reaction-DMBZIDSYN; Ferrioxamine-B-fe; Salmochelin-S4-Fe-III; D-Glycerate 2-phosphate; Salmochelin-S2; Formamide; Membrane LPS mixture; Salmochelin-SX; 2-Aminoethylphosphonate; N Ribosylnicotinamide; Aminoimidazole-riboside; 1-deoxy-D-xylulose; 3-Phospho-D-glycerate; D Arabinose; Undecaprenyl diphosphate galactose-rhamnose-mannose-abequose; Iron; Ferrioxamine-G-fe; Undecaprenyl diphosphate galactose-rhamnose-mannose-abequose-acetyl; L-gulonate; KO-KDO-LIPID A; Ferrioxamine-G; 3 Hydroxyphenylacetic acid; O6 antigen x4 core oligosaccharide lipid A; Diacetyl C4H6O2; Cellobiose; R R 2 3 Butanediol C4H10O2; 1,3-Propanediol; Ribitol; Benzoate; 3 Nitrotyramine; 6 Aminopenicillanic acid; 4 Hydroxyphenylacetic acid; Penicillin G; Phenylacetic acid; Salicin; D Galactosamine; Raffinose.

Boundary reactions, extracellular space, both ways: Calcium; Cob(I)alamin; Chloride; CO2; Co2+; Copper; Magnesium; Manganese; Molybdate; Sodium; Ammonium; Nickel; Fe2+; Iron (Fe3+); O2; Phosphate; Tungstate; Selenate; Selenite; Zinc; Sulfate; D-Glucose; H+; H2O; Potassium.

Boundary reactions, extracellular space, closed by default: Chitobiose.